Target: PMEPA1
Organism: Homo sapiens
Identifier: Q969W9
Protein name: Protein TMEPAI

Regulation collected from pathway and interaction resources:
- MYC (Myc proto-oncogene protein) inhibits PMEPA1 [SPIKE; PMID 17093053]
- AR (Androgen receptor) induces transcription of PMEPA1 [DoRothEA-A, ExTRI, HTRI, HTRIdb, IntAct, ReMap, TFactS, TRRUST, DoRothEA confidence A; PMID 10873380, 16213525, 17075604, 17553164, 18703514, 18787043, 20610535]
- TCF7L2 (Transcription factor 7-like 2) induces transcription of PMEPA1 [ExTRI, GEREDB, NTNU.Curated; PMID 20889500]
- ZNF165 (Zinc finger protein 165) represses transcription of PMEPA1 [SIGNOR; PMID 26567849]
- hsa-miR-129 targets the mRNA of PMEPA1 [miRTarBase; PMID 33833398]
- Binding partners, no direction known: NEDD4 [BioGRID, HINT, HPRD, Lit-BM-17, SPIKE; PMID 34638419, 12907594, 28218281, 33961781, 36868334, 11042109, 16713569]; UBQLN4 [HPRD, SPIKE; PMID 16713569]

Intercellular roles and location: cell surface, intracellular, plasma membrane transmembrane, transmembrane, transmembrane predicted